This diagram summarizes recent findings from neural systems analysis of the behavioral model, conditioned potentiation of feeding, that relies on learned cues to override metabolic signals
Control of food consumption by learned cues: A forebrain-hypothalamic network. Gorica D. Petrovich, et al. Physiol Behav. ;91(4):397-403. PMC2001285, Figure 1

This diagram summarizes recent findings from neural systems analysis of the behavioral model, conditioned potentiation of feeding, that relies on learned cues to override metabolic signals. In that model, a cue previously paired with food when an animal was hungry can initiate eating in sated rats.The lateral hypothalamus (LHA) is an integrative site for feeding signals, both intrinsic and extrinsic. Pathways in red show projections to the LHA with origins in the forebrain neurons that show activation by a conditioned stimulus (CS+) that promotes feeding. The origins of these pathways in the basolateral amygdala (BLA; includes BL, BM, and LA), and ventral medial prefrontal cortex (mPFC; includes PL, ILA, and mOFC) are critical functionally, as shown by lesions of each of these areas, which abolish CS-enhanced feeding. Our studies have further shown that direct projections from CEA are not critical; as indicated by lack of selective activation of that pathway by the effective CS+, and the fact that lesions of CEA spare CS-enhanced feeding. Blue line shows interconnections between the BLA and mPFC that may also play a role in regulation of feeding by learned cues.Abbreviations: ARH, arcuate nucleus of the hypothalamus; BLA, basolateral amygdala; BL, basolateral nucleus of the amygdala; BM, basomedial nucleus of the amygdala; DMH, dorsomedial nucleus of the hypothalamus; ILA, infralimbic area; LA, lateral nucleus of the amygdala; LHA, lateral hypothalamic area; PL, prelimbic area; mOFC, medial orbitofrontal area; VMH, ventromedial nucleus of the hypothalamus. Plates modified from the atlas of Swanson [].
